Class: ion channel

Ligands:
1. DIDS (channel blocker, non-selective; pIC50 4.4; human; PMID 20830208)
2. NPPB (channel blocker, non-selective; pIC50 3.8; human; PMID 20830208)
3. NS5818 (channel blocker, non-selective; pIC50 4.3; human; PMID 20830208)

Target: ClC-7
Family: ClC family
Genes: human CLCN7; mouse Clcn7; rat Clcn7